HNRNPC (heterogeneous nuclear ribonucleoprotein C (C1/C2))
Signalling relations curated in SPIKE. Organism: Homo sapiens.

Member of: capped, methylated pre-mRNP:CBC complex (complex); Spliceosomal E Complex (complex); Spliceosomal active C complex with lariat containi (complex)
Upstream: ATM regulates (effect not stated) HNRNPC by phosphorylation. Shelly
Upstream: CSNK1A1 activates (+) HNRNPC by phosphorylation [Kattapuram 2005, PMID 15687492]
Interacts with: CSH1 (Y2H) [PMID 17145710]; CCDC85B (Y2H) [PMID 16189514]; CNBP (Y2H) [PMID 17145710, 17353931]; RBM41 (Y2H) [PMID 16189514, 17145710]; PUF60 (IP) [PMID 17353931]; IKBKE (Y2H) [PMID 17145710, 17353931]; FXR2 (IP) [PMID 16189514, 16713569]; TNFRSF1B (Y2H) [PMID 14743216, 17145710]; TRAF6 (Y2H) [PMID 17145710, 17353931]; LMO3 (IP) [PMID 16189514, 16713569]; NFKB2 (Y2H) [PMID 14743216, 17145710]; ZNF581 (IP) [PMID 16189514]; MYC (IP) [PMID 17353931]; AP1M1 (IP) [PMID 16189514]; PDGFB (IP) [PMID 16189514]; H2AX (IP) [PMID 20000738]; UBE2I (IP) [PMID 16189514, 16713569]; YWHAZ [PMID 15161933]; GRB2 (IP) [PMID 16189514]; RALYL (Y2H) [PMID 16189514]; HNRNPC (Y2H) [PMID 16189514]; HNRNPC (Y2H) [PMID 16189514]; DDX21 (Y2H) [PMID 17145710]; PIN1 (IP) [PMID 16189514, 16713569]; PHKB (IP) [PMID 16189514]
Interacts with: KHDRBS3 (Y2H) [PMID 19447967]; KPNA3 (IP) [PMID 16189514, 16713569]; KRAS (IP) [PMID 16189514]